BAIAP2L2: pathway-derived functional interactions
Reactome functional interaction network. Organism: Homo sapiens.

- BAIAP2L2 is functionally linked, without direction, to [same complex, shared input] RHOF.